Itga3-Itgb1-Tgm2 complex
Rattus norvegicus, CORUM

Complexes of transglutaminase with integrins are formed inside the cell during biosynthesis and accumulate on the surface and in focal adhesions. Since Itga3 from rat was not available in the UniProt database at the time of annotation, the orthologous protein from mouse was used.

Synonyms: integrin complex
Functions: protein binding; cell adhesion; plasma membrane
Purification: coimmunoprecipitation
Reference: PMID 10684262

Subunits (3):
- Itga3 (integrin subunit alpha 3): Integrin alpha-3
- Itgb1 (integrin subunit beta 1): Integrin beta-1 
- Tgm2 (transglutaminase 2): Protein Tgm2
